Organism: Paenarthrobacter aurescens (strain TC1)

Sub-pathway: dUMP from dCTP
Step 1 of 1: dCTP deaminase, dUMP-forming, gene dcd (AAur_3686), UniProt A1RAW1, EC 3.5.4.30
  dCTP + 2 H2O = dUMP + NH4(+) + diphosphate [RHEA:19205]
  Evidence for the pathway: by sequence model

Pathway: dUMP biosynthesis (pyrimidine metabolism) in Paenarthrobacter aurescens (strain TC1).
